Organism: Homo sapiens

Regulation collected from pathway and interaction resources:
- E2F4 (Transcription factor E2F4) regulates transcription of [this gene product] [HTRIdb; PMID 17531812]
- FOXP3 (Forkhead box protein P3) regulates transcription of [this gene product] [HTRIdb; PMID 20554955]

Intercellular roles and location: intracellular, transmembrane, transmembrane predicted

Target: TMEM68
Identifier: Q96MH6
Protein name: DGAT1/2-independent enzyme synthesizing storage lipids